Deoxyepinephrine
Canis lupus familiaris, Comparative Toxicogenomics Database, MeSH D003846

Effects on cell and tissue processes:
- Deoxyepinephrine results in increased regulation of blood pressure, in Blood Vessels (PMID 2858584)
- [Phenoxybenzamine co-treated with Deoxyepinephrine] results in increased regulation of blood pressure, in Blood Vessels (PMID 2858584)
- Propranolol inhibits the reaction [[Phenoxybenzamine co-treated with Deoxyepinephrine] results in increased regulation of blood pressure], in Blood Vessels (PMID 2858584)
- Deoxyepinephrine results in increased vasodilation, in Kidney, Blood Vessels (PMID 2858584)
- Deoxyepinephrine results in increased vasodilation, in Mesentery, Blood Vessels (PMID 2858584)
- Sulpiride inhibits the reaction [Deoxyepinephrine results in increased vasodilation], in Kidney, Blood Vessels (PMID 2858584)
- Sulpiride inhibits the reaction [Deoxyepinephrine results in increased vasodilation], in Mesentery, Blood Vessels (PMID 2858584)
